Pathway figure: General synthetic pathway for the synthesis of thioglycosyl oxadiazoles
Paper: Novel Oxadiazole Thioglycosides as Potential Anti-Acinetobacter Agents. Karim Akbari Dilmaghani, et al. Iran J Pharm Res. 2016 Autumn;15(4):777-782. PMC5316255, F1
